Pathway figure: A model showing how the cargo in exosomes can potentially change
Paper: Probing the Mechanisms of Extracellular Vesicle Biogenesis and Function in Cancer. Arash Latifkar, et al. Biochem Soc Trans. 2018 Oct 19;46(5):1137-1146. PMC6436556, F3
Possible Homo sapiens genes, matched automatically to the figure's text: EGFR, RAB35, SYT7

Caption: A model showing how the cargo in exosomes can potentially change. MVBs are part of the endocytic pathway, and they undergo a maturation process that includes the sorting of membrane and cytosolic proteins by the ESCRT complex and HSC70 on the limiting membrane of MVBs. This results in the incorporation of cargo proteins into the lumen of nascent ILVs. Many of the MVBs are then trafficked in Rab5- and Rab7-dependent mechanisms to lysosomes, where they are degraded. However, some MVBs can also be routed to the plasma membrane by Rab27 and SYT7, and their contents (i.e. ILVs) released as exosomes. The content of exosomes generated by a cell can potentially change depending on which point during their maturation process the MVBs are trafficked to the plasma membrane, as depicted.
